SEMA5A
Organism: Homo sapiens

Complexes listed under this subunit:
SEMA5A x2 [PDB; PDB:8ckm, PDB:8ckl, PDB:8ckg, PDB:8ckk]